Caption: AcylCoAs enter the fatty acid oxidation (FAO) pathway in which they are dehydrogenated, hydrated and decarboxylated cyclically, which results in the progressive shortening of the fatty acid. The production of NADH and FADH2 will be used for ATP production in the electron transport chain, and acetyl CoA can enter the Krebs cycle. S-CoA, free coenzme A.
Paper: Cancer metabolism: fatty acid oxidation in the limelight. Arkaitz Carracedo, et al. Nat Rev Cancer. ;13(4):227-232. PMC3766957, F1
Pathway figure: Cancer metabolism: fatty acid oxidation in the limelight
